arginine racemase
Rhea reaction RHEA:18069

Enzyme classification: EC 5.1.1.9, arginine racemase
Equation: L-arginine = D-arginine
Left side:
- L-arginine [L-argininium(1+)]: CHEBI:32682; formula C6H15N4O2, charge 1; SMILES NC(=[NH2+])NCCC[C@H]([NH3+])C(=O)[O-]
Right side:
- D-arginine [D-argininium(1+)]: CHEBI:32689; formula C6H15N4O2, charge 1; SMILES NC(=[NH2+])NCCC[C@@H]([NH3+])C(=O)[O-]
Reaction SMILES (left to right): NC(=[NH2+])NCCC[C@H]([NH3+])C(=O)[O-]>>NC(=[NH2+])NCCC[C@@H]([NH3+])C(=O)[O-]
Status: approved, chemically balanced.
Gene Ontology function: GO:0047679 arginine racemase activity
Cross-references: MetaCyc ARGININE-RACEMASE-RXN; KEGG R00567
Specific form of: an L-alpha-amino acid = a D-alpha-amino acid (RHEA:18317)

Enzymes curated in Swiss-Prot (10 proteins, 10 organisms):
- Aeromonas hydrophila subsp. hydrophila (strain ATCC 7966 / DSM 30187 / BCRC 13018 / CCUG 14551 / JCM 1027 / KCTC 2358 / NCIMB 9240 / NCTC 8049): bsr, Broad specificity amino-acid racemase (A0KLG5; experimental; PMID:24419381)
- Bacillus subtilis (strain 168): racX, Broad specificity amino-acid racemase RacX (P32960; experimental; PMID:28894939)
- Proteus mirabilis: lyr, Lysine racemase (M4GGR9; experimental; PMID:23118975)
- Pseudomonas putida (Arthrobacter siderocapsulatus): bar, Broad specificity amino-acid racemase (I6LNY0; experimental; PMID:23118975)
- Pseudomonas putida (strain ATCC 47054 / DSM 6125 / CFBP 8728 / NCIMB 11950 / KT2440): alr, Broad specificity amino-acid racemase (Q88GJ9; physiological direction left-to-right; experimental; PMID:23995642, PMID:30008699)
- Pseudomonas taetrolens: argR, Broad specificity amino-acid racemase (I0J1I6; physiological direction right-to-left; experimental; PMID:19300994, PMID:20564572)
- Vibrio cholerae serotype O1 (strain ATCC 39315 / El Tor Inaba N16961): bsrV, Broad specificity amino-acid racemase (Q9KSE5; experimental; PMID:24419381, PMID:29028003)
- Vibrio parahaemolyticus serotype O3:K6 (strain RIMD 2210633): VPA1001, Broad specificity amino-acid racemase (Q87HG4; by sequence model)
- Vibrio vulnificus (strain CMCP6): alr, Broad specificity amino-acid racemase (Q8D6Q0; by sequence model)
- Yersinia pestis: YPO1687, Broad specificity amino-acid racemase (Q8ZFL4; by sequence model)

Literature: PMID:24419381, PMID:19300994, PMID:5779761
